# PHAF1
Organism: Homo sapiens

Complexes listed under this subunit:
- Kif17-Lin10 complex: PHAF1, KIF17 [Compleat; PMID 10846156]